Pathway figure: Classical NFKB (Right) and STAT3 (left) activation pathways
Paper: Molecular Action of Polyphenols in Leukaemia and Their Therapeutic Potential. Hamza A. Alaswad, et al. Int J Mol Sci. 2021 Mar;22(6):3085. PMC8002821, Figure 3
Text mining of the figure suggests these Homo sapiens genes: STAT3, HGF, TRAF3, TRAF2, MTOR, UNK, RELA

Caption: The classical NF-κB (Right) and STAT3 (left) activation pathways. The NF-κB pathway is initiated by numerous stimuli including TNFα and IL1 and is mediated by the IκB kinase (IKK) complex. This results in the phosphorylation of IkBα and leads to degradation by the proteasome. This releases RelA/p50 complex to be translocated into the nucleus and binds to DNA to induce the expression of specific genes. STAT3 is activated by the Janus kinase (JAK)/signal transducer, non-receptor tyrosine kinase signalling pathways and Ras/mitogen-activated protein kinase (MAPK). Suppressor of cytokine signalling (SOCS) and protein inhibitor of activated STAT3 (PIAS3) can negatively regulate the activity status of STAT3. The activated form of STAT3 translocate into the nucleus and binds to the DNA of specific genes.
